# Fibrinolysis
Organism: Homo sapiens
Source: UniProt keyword, keyword

Members (8):
- CPB2, F12, HRG, KLKB1, PLAU, PLG, PROS1, SERPING1